Caption: Model for the mechanisms of retinoid induction of NIS expression in MCF-7 cells. Factors that stimulate expression are shown with a “+” and those that inhibit are shown by a “-”.
Paper: Activation of the PI3 Kinase Pathway By Retinoic Acid Mediates Sodium/Iodide Symporter (NIS) Induction and Iodide Transport in MCF-7 Breast Cancer Cells. Emi Ohashi, et al. Cancer Res. ;69(8):3443-3450. PMC2852426, F6
Pathway figure: The mechanisms of retinoid induction of NIS expression in MCF-7 cells
